# GPRIN2
Organism: Homo sapiens
Identifier: O60269
Protein name: G protein-regulated inducer of neurite outgrowth 2

Regulation collected from pathway and interaction resources:
1. Binding partners, no direction known: DYNLL2 [HPRD, SPIKE; PMID 16189514]; KRTAP4-12 [HPRD, SPIKE; PMID 16189514, 16713569]; MDFI [HPRD, SPIKE; PMID 16189514, 16713569]; PLSCR1 [HPRD, SPIKE; PMID 16189514, 16713569]; SFN [HPRD, SPIKE; PMID 16189514, 15778465]; SPRY2 [HPRD, SPIKE; PMID 16189514]; TRIP13 [HPRD, SPIKE; PMID 16189514]; YWHAE [HPRD, SPIKE; PMID 16189514]

Intercellular roles and location: intracellular